MNXR193821: ABC-type phosphate transporter

Reaction: arsenate (MNXM1137656) [side 1] + H(+) (MNXM1) [side 1] + ADP (MNXM40333) [side 1] + phosphate (MNXM9) [side 1] = arsenate (MNXM1137656) [side 2] + ATP (MNXM3) [side 1] + H2O (WATER) [side 1]
Mass and charge balanced. Transport between compartments.
Compounds:
- arsenate (MNXM1137656; chebi:48597), HAsO4, charge -2, SMILES [H]O[As](=O)([O-])[O-]
- H(+) (MNXM1; mnx:PROTON), H, charge 1, SMILES [H+]
- ADP (MNXM40333; chebi:456216), C10H12N5O10P2, charge -3, SMILES NC1=NC=NC2=C1N=CN2[C@@H]1O[C@H](COP(=O)([O-])OP(=O)([O-])[O-])[C@@H](O)[C@H]1O
- phosphate (MNXM9; chebi:43474), HO4P, charge -2, SMILES [H]OP(=O)([O-])[O-]
- ATP (MNXM3; chebi:30616), C10H12N5O13P3, charge -4, SMILES NC1=NC=NC2=C1N=CN2[C@@H]1O[C@H](COP(=O)([O-])OP(=O)([O-])OP(=O)([O-])[O-])[C@@H](O)[C@H]1O
- H2O (WATER; mnx:WATER), H2O, charge 0, SMILES [H]O[H]
EC numbers: 7.3.2.1 (ABC-type phosphate transporter)

The same reaction in each source database:
- MetaCyc RXN-22326: ATP [inside] + arsenate [outside] + H2O [inside] => ADP [inside] + arsenate [inside] + phosphate [inside] + H+ [inside]
